Organism: Shewanella piezotolerans WP3
Source: RegPrecise 3
Regulator type: Transcription factor
Regulation mode: activator
Size: 2 genes in 1 operons
Method: comparative genomics reconstruction; positions are relative to the first gene's start codon

Regulated operons:
- deoD-deoT. Site: TGCGGACTTATGTCCTCT at -72 (score 5.5). Genes: deoD (swp_0461): Purine nucleoside phosphorylase (EC 2.4.2.1); deoT (swp_0460): Predicted purine nucleoside transporter, MFS superfamily.

Regulon: DeoR regulon
Biological process: Nucleoside utilization
Regulator family: CRP
Regulator locus tag: swp_0459
Regulog: DeoR - Shewanellaceae
